HLA-DOB (major histocompatibility complex, class II, DO beta)
Signalling relations curated in SPIKE. Organism: Homo sapiens.

Interacts with: HLA-DMB (IP) [PMID 16189514]